Pathway: 1,6-anhydro-N-acetylmuramate degradation
Organism: Legionella pneumophila (strain Paris)

Class: Amino-sugar metabolism

Member: Anhydro-N-acetylmuramic acid kinase, gene anmK (lpp1358), UniProt Q5X5G2, EC 2.7.1.170
  1,6-anhydro-N-acetyl-beta-muramate + ATP + H2O = N-acetyl-D-muramate 6-phosphate + ADP + H(+) [RHEA:24952]
  Function: Catalyzes the specific phosphorylation of 1,6-anhydro-N-acetylmuramic acid (anhMurNAc) with the simultaneous cleavage of the 1,6-anhydro ring, generating MurNAc-6-P. Is required for the utilization of anhMurNAc either imported from the medium or derived from its own cell wall murein, and thus plays a role in cell wall recycling.
  Evidence for the pathway: by sequence model
